ACIN1 (Homo sapiens): relations recorded in PhosphoSitePlus

ACIN1 has its phosphorylation controlled by AKT1 [PMID 17287340, 18559500, 19592491, 20068231]; SRPK2 [PMID 17287340, 18559500, 19592491, 20068231].